Organism: Prochlorococcus marinus (strain MIT 9215)

Sub-pathway: (S)-dihydroorotate from bicarbonate
Step 2 of 3: Aspartate carbamoyltransferase catalytic subunit, gene pyrB (P9215_02551), UniProt A8G2P1, EC 2.1.3.2
  carbamoyl phosphate + L-aspartate = N-carbamoyl-L-aspartate + phosphate + H(+) [RHEA:20013]
  Function: Catalyzes the condensation of carbamoyl phosphate and aspartate to form carbamoyl aspartate and inorganic phosphate, the committed step in the de novo pyrimidine nucleotide biosynthesis pathway.
  Evidence for the pathway: by sequence model

Sub-pathway: UMP from orotate
Step 2 of 2: Orotidine 5'-phosphate decarboxylase, gene pyrF (P9215_15571), UniProt A8G6D9, EC 4.1.1.23
  orotidine 5'-phosphate + H(+) = UMP + CO2 [RHEA:11596]
  Evidence for the pathway: by sequence model

Pathway: UMP biosynthesis via de novo pathway (pyrimidine metabolism) in Prochlorococcus marinus (strain MIT 9215).
